Microglial activation and neurodegeneration
Microbiota–gut–brain axis and its therapeutic applications in neurodegenerative diseases. Jian Sheng Loh, et al. Signal Transduct Target Ther. 2024;9(NA). PMC10869798, F2

Microglial activation and neurodegeneration. Aging induces microglial activation by activating the cyclic GMP–AMP synthase (cGAS)–stimulator of interferon genes (STING) signaling pathway. Misfolded proteins and protein aggregates induce microglial activation by impairing microglial autophagy. Stage-1 DAM represents a transitory and functional subtype with a higher capacity of phagocytosis initiated by a TREM2-independent mechanism, whereas stage-2 DAM represents a dysfunctional state initiated by a TREM2-dependent mechanism. The microglial spleen tyrosine kinase (SYK) signaling provides metabolic support to facilitate microglial transition into stage-2 DAM. Maladaptive microglial-T-cell signaling drives neurodegeneration by releasing neurotoxic factors. Microglial activation creates a feed-forward vicious cycle that aggravates neurodegeneration as activated microglia contribute to the propagation of protein aggregates into unaffected brain regions. This figure was created with BioRender (https://biorender.com/)

Automatic matches of the figure's words to Homo sapiens gene names (unchecked): TREM2, IL1B, TNF, SYK
